Automatic matches of the figure's words to Homo sapiens gene names (unchecked): LDHA, MDH1, PHGDH, PSPH, SHMT1, MAL, IDH1, SLC25A12, SLC25A11, SLC25A13, SLC25A1, GOT2, GAD2, MDH2, IDH2, AKR7A2, L2HGDH, D2HGDH

Caption: Mechanistic route of the wild-type and mutant type D2HGDH reaction pathway
Paper: 2-Hydroxyglutarate in onco-pathway: a metabolic driver of proto-oncogene activation. Masthan Thamim, et al. Front Oncol. 2026 Apr 30;16(NA). PMC13171342, F6
Pathway figure: 2-Hydroxyglutarate in onco-pathway: a metabolic driver of proto-oncogene activation
